Drug: Magnesium aluminometasilicate (JP19/NF)
KEGG drug D03242
Also called: Spiegel (TN)

## Properties
  Formula: Al2Mg2O11Si3. xH2O

## Efficacy
  Anti-ulcerative

## Classification
  Classification of Japanese OTC drugs > Agents for digestive organs > 14 Two or more combinations from antacids, stomachics, digestives, and intestinal regulators
  Risk category of Japanese OTC drugs > Second-class OTC drugs > Inorganic and organic chemicals > Magnesium aluminometasilicate
  Drugs listed in the Japanese Pharmacopoeia > Chemicals

## Cross-references
  CAS: 12408-47-8
  PubChem: 17397395
